CYP2E1: innate immunity interactions
Curated in InnateDB. Organism: Homo sapiens.

Complex of 3 interactors (transcriptional regulation; CYP2E1 dna). electrophoretic mobility supershift assay, hepatocyte, hepatoma cell line, PMID 17440116
IL4 interacts with CYP2E1 (physical association; CYP2E1 dna). electrophoretic mobility shift assay, epithelial cell, liver cell line, PMID 15345327